Pachydictyol A
KEGG compound C16858

Properties
Formula: C20H32O
Exact mass: 288.2453
Mol weight: 288.47

Classification
Lipids > PR  Prenol lipids > PR01 Isoprenoids > PR0104 C20 isoprenoids (diterpenes) > PR010447 Pachydictyane and cneorubin diterpenoids

Cross-references
CAS: 50299-47-3
PubChem: 96023379
KNApSAcK: C00035721
NIKKAJI: J10.326H
